MNXR135150: 3-Phospho-D-glyceroyl-phosphate:polyphosphate phosphotransferase

Reaction: (2R)-3-phospho-glyceroyl phosphate = (2R)-3-phosphoglycerate
Not balanced or not checked.
Compounds:
- (2R)-3-phospho-glyceroyl phosphate (MNXM1364464; chebi:57604), C3H4O10P2, charge -4, SMILES O=C(OP(=O)([O-])[O-])[C@H](O)COP(=O)([O-])[O-]
- (2R)-3-phosphoglycerate (MNXM727604; chebi:58272), C3H4O7P, charge -3, SMILES O=C([O-])[C@H](O)COP(=O)([O-])[O-]
EC numbers: 2.7.4.17 (3-phosphoglyceroyl-phosphate--polyphosphate phosphotransferase)

The same reaction in each source database:
- ModelSEED rxn06121 (3-Phospho-D-glyceroyl-phosphate:polyphosphate phosphotransferase; 1,3-diphosphoglycerate-polyphosphate phosphotransferase; 3-phospho-D-glyceroyl-phosphate:polyphosphate phosphotransferase; 3-phosphoglyceroyl-phosphate-polyphosphate phosphotransferase; R02188; diphosphoglycerate-polyphosphate phosphotransferase): 1,3-Bisphospho-D-glycerate = 3-Phosphoglycerate
